DYRK2: pathway-derived functional interactions
Reactome functional interaction network. Organism: Homo sapiens.

DYRK2 acts on [activation, catalysis] TP53.
DYRK2 acts on and is inhibited (-) by [activation, inhibition] PPP1R13L.
DYRK2 is acted on by [activation, catalysis] ATM.
DYRK2 is acted on by [catalysis] MDM2, MDM4.
DYRK2 is functionally linked, without direction, to [shared input] RPS27A, UBA52, UBB, UBC.